# Galacturonate degradation, bacteria, galacturonate => pyruvate + glyceraldehyde-3P
KEGG module M00631
Class: Pathway modules > Carbohydrate metabolism > Other carbohydrate metabolism

[Reaction steps]
1) D-Galacturonate => D-Tagaturonate. D-Galacturonate <=> D-Tagaturonate (R01983, EC 5.3.1.12); catalysed by glucuronate isomerase (uxaC, K01812). Genes: E. coli uxaC.
2) D-Tagaturonate => D-Altronate. D-Altronate + NAD+ <=> D-Tagaturonate + NADH + H+ (R02555, EC 1.1.1.58); catalysed by tagaturonate reductase (uxaB, K00041). Genes: E. coli uxaB.
3) D-Altronate => 2-Dehydro-3-deoxy-D-gluconate. D-Altronate <=> 2-Dehydro-3-deoxy-D-gluconate + H2O (R01540, EC 4.2.1.7); catalysed by altronate hydrolase (uxaA, K01685), altronate dehydratase small subunit (uxaA1, K16849), altronate dehydratase large subunit (uxaA2, K16850). Genes: E. coli uxaA.
4) 2-Dehydro-3-deoxy-D-gluconate => 2-Dehydro-3-deoxy-6-phospho-D-gluconate. ATP + 2-Dehydro-3-deoxy-D-gluconate <=> ADP + 2-Dehydro-3-deoxy-6-phospho-D-gluconate (R01541, EC 2.7.1.178, 2.7.1.45); catalysed by 2-dehydro-3-deoxygluconokinase (kdgK, K00874). Genes: E. coli kdgK.
5) 2-Dehydro-3-deoxy-6-phospho-D-gluconate => Pyruvate + D-Glyceraldehyde 3-phosphate. 2-Dehydro-3-deoxy-6-phospho-D-gluconate <=> D-Glyceraldehyde 3-phosphate + Pyruvate (R05605, EC 4.1.2.14, 4.1.2.55); catalysed by 2-dehydro-3-deoxyphosphogluconate aldolase / (4S)-4-hydroxy-2-oxoglutarate aldolase (eda, K01625), 2-dehydro-3-deoxy-phosphogluconate aldolase (dgaF, K17463). Genes: E. coli eda.

[Required orthologs, block by block]
1) glucuronate isomerase (uxaC, K01812)
2) tagaturonate reductase (uxaB, K00041)
3) altronate hydrolase (uxaA, K01685) or [complex of altronate dehydratase small subunit (uxaA1, K16849) + altronate dehydratase large subunit (uxaA2, K16850)]
4) 2-dehydro-3-deoxygluconokinase (kdgK, K00874)
5) 2-dehydro-3-deoxyphosphogluconate aldolase / (4S)-4-hydroxy-2-oxoglutarate aldolase (eda, K01625) or 2-dehydro-3-deoxy-phosphogluconate aldolase (dgaF, K17463)

[Logical definition]
K01812 K00041 (K01685,K16849+K16850) K00874 (K01625,K17463)

[Pathways]
  Pentose phosphate pathway (map00030)
  Pentose and glucuronate interconversions (map00040)
  Metabolic pathways (map01100)
  Microbial metabolism in diverse environments (map01120)

[References]
  ASHWELL G et al. Uronic acid metabolism in bacteria. I. Purification and properties of uronic acid isomerase in Escherichia coli. J Biol Chem 235:1559-65 (1960)
